mir181 (MicroRNA-181)
Signalling relations curated in SPIKE. Organism: Homo sapiens.

Family with members: MIR181A1, MIR181C, MIR181B1, MIR181B2, MIR181A2
Upstream: SMAD3 activates (+) mir181. Drosha-mediated miRNA maturation. [Wang 2011, PMID 21102523]
Upstream: SMAD2 activates (+) mir181. Drosha-mediated miRNA maturation. [Wang 2011, PMID 21102523]
Upstream: Drosha (small) activates (+) mir181. microRNA maturation [Wang 2011, PMID 21102523]
Downstream: mir181 inhibits (-) CDKN1B by mrna stability [Wan 2011, PMID 21741842] [Fornari 2008, PMID 18521080] [Cuesta 2009, PMID 19273599]
Downstream: mir181 inhibits (-) TIMP3 by mrna stability [Suzuki 2009, PMID 19626115] [Wang 2005, PMID 15899872]
Downstream: mir181 inhibits (-) ATM by translational regulation [Wang 2011, PMID 21102523]